GRHL3 (grainyhead-like 3 (Drosophila))
Signalling relations curated in SPIKE. Organism: Homo sapiens.

- Downstream: GRHL3 activates (+) ARHGEF19 by transcription regulation [Caddy 2010, PMID 20643356]